A compound

[Properties]
- Formula: C6H10O7(C12H18O10)n

[Reactions]
- UDP-L-rhamnose + this compound <=> UDP + [(1->2)-alpha-L-Rhamnosyl-(1->4)-alpha-D-galacturonosyl]n (R11972, EC 2.4.1.351)

The compound described above: alpha-D-Galacturonosyl-[(1->2)-alpha-L-rhamnosyl-(1->4)-alpha-D-galacturonosyl]n
KEGG compound C21816
Also called: Rhamnogalacturonan I

[Comment]
- Generic compound in reaction hierarchy

[Cross-references]
- PubChem: 363669742
